IL22RA1+IL10RB
Organism: Homo sapiens

Ligands in cell-cell communication lists:
- IL22 (Interleukin-22): listed by CellChatDB v2, CellPhoneDB v5, ICELLNET v2; IL10 signalling; secreted signaling; KEGG: hsa04060; Signaling by Interleukin; ligand-receptor; Cytokine: type 2; PMID 11035029